RHEA:49580: cyclic pyranopterin monophosphate synthase (part 2 of 2)

Enzyme classification: EC 4.6.1.17, cyclic pyranopterin monophosphate synthase
Equation: (8S)-3',8-cyclo-7,8-dihydroguanosine 5'-triphosphate = cyclic pyranopterin phosphate + diphosphate
Left side:
- (8S)-3',8-cyclo-7,8-dihydroguanosine 5'-triphosphate [(8S)-3',8-cyclo-7,8-dihydroguanosine 5'-triphosphate(4−)]: CHEBI:131766; formula C10H12N5O14P3, charge -4; SMILES Nc1nc2c(c(=O)[nH]1)N[C@H]1N2[C@@H]2O[C@H](COP(=O)([O-])OP(=O)([O-])OP(=O)([O-])[O-])[C@]1(O)[C@H]2O
Right side:
- cyclic pyranopterin phosphate [precursor Z(1−)]: CHEBI:59648; formula C10H11N5O7P, charge -1; SMILES Nc1nc2c(c(=O)[nH]1)NC1C(=O)C3OP(=O)([O-])OCC3OC1N2
- diphosphate [diphosphate(3−)]: CHEBI:33019; formula HO7P2, charge -3; SMILES O=P([O-])([O-])OP(=O)([O-])O
Reaction SMILES (left to right): [H][C@]12NC3=C(N=C(N)NC3=O)N1[C@@H]1O[C@H](COP(=O)([O-])OP(=O)([O-])OP(=O)([O-])[O-])[C@]2(O)[C@H]1O>>NC1=NC2=C(NC3C(=O)C4OP(=O)([O-])OCC4OC3N2)C(=O)N1.O=P([O-])([O-])OP(=O)([O-])O
Status: approved, chemically balanced.
Gene Ontology function: GO:0061799 cyclic pyranopterin monophosphate synthase activity
Cross-references: EcoCyc RXN-17809; MetaCyc RXN-17809; KEGG R11372

- Mannheimia succiniciproducens (strain KCTC 0769BP / MBEL55E): moaC, Cyclic pyranopterin monophosphate synthase (Q65TT1; by sequence model)
- Mesorhizobium japonicum (strain LMG 29417 / CECT 9101 / MAFF 303099) (Mesorhizobium loti (strain MAFF 303099)): moaC, Cyclic pyranopterin monophosphate synthase (Q98ME2; by sequence model)
- Methanocaldococcus jannaschii (strain ATCC 43067 / DSM 2661 / JAL-1 / JCM 10045 / NBRC 100440) (Methanococcus jannaschii): moaC, Probable cyclic pyranopterin monophosphate synthase (Q58535; by sequence model)
- Methanococcoides burtonii (strain DSM 6242 / NBRC 107633 / OCM 468 / ACE-M): moaC, Probable cyclic pyranopterin monophosphate synthase (Q12UW5; by sequence model)
- Methanocorpusculum labreanum (strain ATCC 43576 / DSM 4855 / Z): moaC, Probable cyclic pyranopterin monophosphate synthase (A2ST56; by sequence model)
- Methanopyrus kandleri (strain AV19 / DSM 6324 / JCM 9639 / NBRC 100938): moaC, Probable cyclic pyranopterin monophosphate synthase (Q8TXV5; by sequence model)
- Methanoregula boonei (strain DSM 21154 / JCM 14090 / 6A8): moaC, Probable cyclic pyranopterin monophosphate synthase (A7I9D1; by sequence model)
- Methanosarcina acetivorans (strain ATCC 35395 / DSM 2834 / JCM 12185 / C2A): moaC, Probable cyclic pyranopterin monophosphate synthase (Q8TRK7; by sequence model)
- Methanosarcina mazei (strain ATCC BAA-159 / DSM 3647 / Goe1 / Go1 / JCM 11833 / OCM 88) (Methanosarcina frisia): moaC, Probable cyclic pyranopterin monophosphate synthase (Q8PUX2; by sequence model)
- Methanosphaerula palustris (strain ATCC BAA-1556 / DSM 19958 / E1-9c): moaC, Probable cyclic pyranopterin monophosphate synthase (B8GEZ7; by sequence model)
- Methanospirillum hungatei JF-1 (strain ATCC 27890 / DSM 864 / NBRC 100397 / JF-1): moaC, Probable cyclic pyranopterin monophosphate synthase (Q2FT56; by sequence model)
- Methylobacillus flagellatus (strain ATCC 51484 / DSM 6875 / VKM B-1610 / KT): moaC, Cyclic pyranopterin monophosphate synthase (Q1H4W7; by sequence model)
- Methylobacterium nodulans (strain LMG 21967 / CNCM I-2342 / ORS 2060): moaC, Cyclic pyranopterin monophosphate synthase (B8IPA1; by sequence model)
- Methylobacterium sp. (strain 4-46): moaC, Cyclic pyranopterin monophosphate synthase (B0U7Z3; by sequence model)
- Methylococcus capsulatus (strain ATCC 33009 / NCIMB 11132 / Bath): moaC, Cyclic pyranopterin monophosphate synthase (Q603S0; by sequence model)
- Mus musculus (Mouse): Mocs1, Molybdenum cofactor biosynthesis protein 1 (Q5RKZ7; by similarity)
- Mycobacterium bovis (strain ATCC BAA-935 / AF2122/97): moaC1, Cyclic pyranopterin monophosphate synthase 1 (P0A5K5; by sequence model); moaC2, Cyclic pyranopterin monophosphate synthase 2 (P0A5K7; by sequence model); moaC3, Cyclic pyranopterin monophosphate synthase 3 (P65393; by sequence model)
- Mycobacterium tuberculosis (strain ATCC 25618 / H37Rv): moaC3, Cyclic pyranopterin monophosphate synthase 3 (P9WJR5; by sequence model); moaC2, Cyclic pyranopterin monophosphate synthase 2 (P9WJR7; by sequence model); moaC1, Cyclic pyranopterin monophosphate synthase 1 (P9WJR9; by sequence model)
- Mycobacterium tuberculosis (strain CDC 1551 / Oshkosh): moaC3, Cyclic pyranopterin monophosphate synthase 3 (P9WJR4; by sequence model); moaC2, Cyclic pyranopterin monophosphate synthase 2 (P9WJR6; by sequence model); moaC1, Cyclic pyranopterin monophosphate synthase 1 (P9WJR8; by sequence model)
- Natranaerobius thermophilus (strain ATCC BAA-1301 / DSM 18059 / JW/NM-WN-LF): moaC, Cyclic pyranopterin monophosphate synthase (B2A685; by sequence model)
- Natronomonas pharaonis (strain ATCC 35678 / DSM 2160 / CIP 103997 / JCM 8858 / NBRC 14720 / NCIMB 2260 / Gabara) (Halobacterium pharaonis): moaC, Probable cyclic pyranopterin monophosphate synthase (Q3IPI7; by sequence model)
- Nitratidesulfovibrio vulgaris (strain ATCC 29579 / DSM 644 / CCUG 34227 / NCIMB 8303 / VKM B-1760 / Hildenborough) (Desulfovibrio vulgaris): moaC, Cyclic pyranopterin monophosphate synthase (Q72FC5; by sequence model)
- Nocardioides sp. (strain ATCC BAA-499 / JS614): moaC, Cyclic pyranopterin monophosphate synthase (A1SET2; by sequence model)
- Nostoc sp. (strain PCC 7120 / SAG 25.82 / UTEX 2576): moaC, Cyclic pyranopterin monophosphate synthase (Q8YRR1; by sequence model)
- Novosphingobium aromaticivorans (strain ATCC 700278 / DSM 12444 / CCUG 56034 / CIP 105152 / NBRC 16084 / F199): moaC, Cyclic pyranopterin monophosphate synthase (Q2G6Q7; by sequence model)
- Ogataea parapolymorpha (strain ATCC 26012 / BCRC 20466 / JCM 22074 / NRRL Y-7560 / DL-1) (Yeast) (Hansenula polymorpha): CNX2, Cyclic pyranopterin monophosphate synthase (W1Q703; by similarity)
- Oleidesulfovibrio alaskensis (strain ATCC BAA-1058 / DSM 17464 / G20) (Desulfovibrio alaskensis): moaC, Cyclic pyranopterin monophosphate synthase (Q316U6; by sequence model)
- Paenarthrobacter nicotinovorans (Arthrobacter nicotinovorans): moaC, Cyclic pyranopterin monophosphate synthase (O31227; by sequence model)
- Paraburkholderia phymatum (strain DSM 17167 / CIP 108236 / LMG 21445 / STM815) (Burkholderia phymatum): moaC, Cyclic pyranopterin monophosphate synthase (B2JDC4; by sequence model)
- Paraburkholderia phytofirmans (strain DSM 17436 / LMG 22146 / PsJN) (Burkholderia phytofirmans): moaC, Cyclic pyranopterin monophosphate synthase (B2SYE3; by sequence model)
- Paraburkholderia xenovorans (strain LB400): moaC, Cyclic pyranopterin monophosphate synthase (Q13UI4; by sequence model)
- Parvibaculum lavamentivorans (strain DS-1 / DSM 13023 / NCIMB 13966): moaC, Cyclic pyranopterin monophosphate synthase (A7HXZ9; by sequence model)
- Pasteurella multocida (strain Pm70): moaC, Cyclic pyranopterin monophosphate synthase (Q9CN22; by sequence model)
- Pelobacter propionicus (strain DSM 2379 / NBRC 103807 / OttBd1): moaC, Cyclic pyranopterin monophosphate synthase (A1ALE8; by sequence model)
- Pelotomaculum thermopropionicum (strain DSM 13744 / JCM 10971 / SI): moaC, Cyclic pyranopterin monophosphate synthase (A5CZ07; by sequence model)
- Peptoclostridium acidaminophilum (Eubacterium acidaminophilum): moaC, Cyclic pyranopterin monophosphate synthase (Q93KD0; by sequence model)
- Photobacterium profundum (strain SS9): moaC, Cyclic pyranopterin monophosphate synthase (Q6LT40; by sequence model)
- Photorhabdus laumondii subsp. laumondii (strain DSM 15139 / CIP 105565 / TT01) (Photorhabdus luminescens subsp. laumondii): moaC, Cyclic pyranopterin monophosphate synthase (Q7N6P5; by sequence model)
- Polynucleobacter asymbioticus (strain DSM 18221 / CIP 109841 / QLW-P1DMWA-1) (Polynucleobacter necessarius subsp. asymbioticus): moaC, Cyclic pyranopterin monophosphate synthase (A4SZX3; by sequence model)
- Proteus mirabilis (strain HI4320): moaC, Cyclic pyranopterin monophosphate synthase (B4ESV1; by sequence model)
- Pseudomonas aeruginosa (strain ATCC 15692 / DSM 22644 / CIP 104116 / JCM 14847 / LMG 12228 / 1C / PRS 101 / PAO1): moaC, Cyclic pyranopterin monophosphate synthase (Q9HX95; by sequence model)
- Pseudomonas aeruginosa (strain LESB58): moaC, Cyclic pyranopterin monophosphate synthase (B7VBJ0; by sequence model)
- Pseudomonas aeruginosa (strain UCBPP-PA14): moaC, Cyclic pyranopterin monophosphate synthase (Q02S84; by sequence model)
- Pseudomonas entomophila (strain DSM 28517 / CCUG 61470 / CECT 7985 / L48): moaC, Cyclic pyranopterin monophosphate synthase (Q1I574; by sequence model)
- Pseudomonas fluorescens (strain SBW25): moaC, Cyclic pyranopterin monophosphate synthase (C3KEA5; by sequence model)
- Pseudomonas paraeruginosa (strain DSM 24068 / PA7) (Pseudomonas aeruginosa (strain PA7)): moaC, Cyclic pyranopterin monophosphate synthase (A6V0J0; by sequence model)
- Pseudomonas putida (strain ATCC 47054 / DSM 6125 / CFBP 8728 / NCIMB 11950 / KT2440): moaC, Cyclic pyranopterin monophosphate synthase (Q88NC0; by sequence model)
- Pseudomonas putida (strain GB-1): moaC, Cyclic pyranopterin monophosphate synthase (B0KGP8; by sequence model)
- Pseudomonas putida (strain W619): moaC, Cyclic pyranopterin monophosphate synthase (B1J176; by sequence model)
- Pseudomonas savastanoi pv. phaseolicola (strain 1448A / Race 6) (Pseudomonas syringae pv. phaseolicola (strain 1448A / Race 6)): moaC, Cyclic pyranopterin monophosphate synthase (Q48MI2; by sequence model)
- Pseudomonas syringae pv. syringae (strain B728a): moaC, Cyclic pyranopterin monophosphate synthase (Q4ZXJ9; by sequence model)
- Pseudomonas syringae pv. tomato (strain ATCC BAA-871 / DC3000): moaC, Cyclic pyranopterin monophosphate synthase (Q887P4; by sequence model)
- Psychromonas ingrahamii (strain DSM 17664 / CCUG 51855 / 37): moaC, Cyclic pyranopterin monophosphate synthase (A1SWP5; by sequence model)
- Pyrobaculum aerophilum (strain ATCC 51768 / DSM 7523 / JCM 9630 / CIP 104966 / NBRC 100827 / IM2): moaC, Probable cyclic pyranopterin monophosphate synthase (Q8ZYF8; by similarity)
- Pyrococcus abyssi (strain GE5 / Orsay): moaC, Probable cyclic pyranopterin monophosphate synthase (Q9V1Q7; by sequence model)
- Pyrococcus furiosus (strain ATCC 43587 / DSM 3638 / JCM 8422 / Vc1): moaC, Probable cyclic pyranopterin monophosphate synthase (Q8TZX1; by sequence model)
- Pyrococcus horikoshii (strain ATCC 700860 / DSM 12428 / JCM 9974 / NBRC 100139 / OT-3): moaC, Probable cyclic pyranopterin monophosphate synthase (O59475; by sequence model)
- Ralstonia nicotianae (strain ATCC BAA-1114 / GMI1000) (Ralstonia solanacearum): moaC, Cyclic pyranopterin monophosphate synthase (Q8Y1X7; by sequence model)
- Ralstonia pickettii (strain 12J): moaC, Cyclic pyranopterin monophosphate synthase (B2UGE9; by sequence model)
- Rhizobium meliloti (strain 1021) (Ensifer meliloti) (Sinorhizobium meliloti): moaC, Cyclic pyranopterin monophosphate synthase (Q92PR8; by sequence model)
- Rhodobacter capsulatus (Rhodopseudomonas capsulata): moaC, Cyclic pyranopterin monophosphate synthase (Q9X5W6; by similarity)
- Rhodopirellula baltica (strain DSM 10527 / NCIMB 13988 / SH1): moaC, Cyclic pyranopterin monophosphate synthase (Q7UP45; by sequence model)
- Rhodospirillum centenum (strain ATCC 51521 / SW): moaC, Cyclic pyranopterin monophosphate synthase (B6IQ15; by sequence model)
- Rhodospirillum rubrum (strain ATCC 11170 / ATH 1.1.1 / DSM 467 / LMG 4362 / NCIMB 8255 / S1): moaC, Cyclic pyranopterin monophosphate synthase (Q2RQI5; by sequence model)
- Roseiflexus castenholzii (strain DSM 13941 / HLO8): moaC, Cyclic pyranopterin monophosphate synthase (A7NQR0; by sequence model)
- Roseiflexus sp. (strain RS-1): moaC, Cyclic pyranopterin monophosphate synthase (A5UQR2; by sequence model)
- Ruthia magnifica subsp. Calyptogena magnifica: moaC, Cyclic pyranopterin monophosphate synthase (A1AWX5; by sequence model)
- Saccharolobus solfataricus (strain ATCC 35092 / DSM 1617 / JCM 11322 / P2) (Sulfolobus solfataricus): moaC, Probable cyclic pyranopterin monophosphate synthase (Q9UXF7; by sequence model)
- Saccharophagus degradans (strain 2-40 / ATCC 43961 / DSM 17024): moaC, Cyclic pyranopterin monophosphate synthase (Q21HG1; by sequence model)
- Salinibacter ruber (strain DSM 13855 / M31): moaC, Cyclic pyranopterin monophosphate synthase (Q2S3D8; by sequence model)
- Salmonella agona (strain SL483): moaC, Cyclic pyranopterin monophosphate synthase (B5F081; by sequence model)
- Salmonella arizonae (strain ATCC BAA-731 / CDC346-86 / RSK2980): moaC, Cyclic pyranopterin monophosphate synthase (A9MIU5; by sequence model)
- Salmonella choleraesuis (strain SC-B67): moaC, Cyclic pyranopterin monophosphate synthase (Q57RF3; by sequence model)
- Salmonella dublin (strain CT_02021853): moaC, Cyclic pyranopterin monophosphate synthase (B5FP70; by sequence model)
- Salmonella enteritidis PT4 (strain P125109): moaC, Cyclic pyranopterin monophosphate synthase (B5QX75; by sequence model)
- Salmonella gallinarum (strain 287/91 / NCTC 13346): moaC, Cyclic pyranopterin monophosphate synthase (B5R771; by sequence model)
- Salmonella heidelberg (strain SL476): moaC, Cyclic pyranopterin monophosphate synthase (B4TC57; by sequence model)
- Salmonella newport (strain SL254): moaC, Cyclic pyranopterin monophosphate synthase (B4SZK6; by sequence model)
- Salmonella paratyphi A (strain AKU_12601): moaC, Cyclic pyranopterin monophosphate synthase (B5BC22; by sequence model)
- Salmonella paratyphi A (strain ATCC 9150 / SARB42): moaC, Cyclic pyranopterin monophosphate synthase (Q5PG39; by sequence model)
- Salmonella paratyphi B (strain ATCC BAA-1250 / SPB7): moaC, Cyclic pyranopterin monophosphate synthase (A9MTH5; by sequence model)
- Salmonella paratyphi C (strain RKS4594): moaC, Cyclic pyranopterin monophosphate synthase (C0PWZ2; by sequence model)
- Salmonella schwarzengrund (strain CVM19633): moaC, Cyclic pyranopterin monophosphate synthase (B4TQU8; by sequence model)
- Salmonella typhi: moaC, Cyclic pyranopterin monophosphate synthase (Q8Z887; by sequence model)
- Salmonella typhimurium (strain LT2 / SGSC1412 / ATCC 700720): moaC, Cyclic pyranopterin monophosphate synthase (Q8ZQQ1; by sequence model)
- Serratia proteamaculans (strain 568): moaC, Cyclic pyranopterin monophosphate synthase (A8GBD6; by sequence model)
- Shewanella baltica (strain OS155 / ATCC BAA-1091): moaC, Cyclic pyranopterin monophosphate synthase (A3CZA5; by sequence model)
- Shewanella baltica (strain OS185): moaC, Cyclic pyranopterin monophosphate synthase (A6WI10; by sequence model)
- Shewanella baltica (strain OS195): moaC, Cyclic pyranopterin monophosphate synthase (A9KX72; by sequence model)
- Shewanella baltica (strain OS223): moaC, Cyclic pyranopterin monophosphate synthase (B8E478; by sequence model)
- Shewanella frigidimarina (strain NCIMB 400): moaC, Cyclic pyranopterin monophosphate synthase (Q089W9; by sequence model)
- Shewanella halifaxensis (strain HAW-EB4): moaC, Cyclic pyranopterin monophosphate synthase (B0TMA7; by sequence model)
- Shewanella loihica (strain ATCC BAA-1088 / PV-4): moaC, Cyclic pyranopterin monophosphate synthase (A3Q913; by sequence model)
- Shewanella oneidensis (strain ATCC 700550 / JCM 31522 / CIP 106686 / LMG 19005 / NCIMB 14063 / MR-1): moaC, Cyclic pyranopterin monophosphate synthase (Q8E942; by sequence model)
- Shewanella piezotolerans (strain WP3 / JCM 13877): moaC, Cyclic pyranopterin monophosphate synthase (B8CVE5; by sequence model)
- Shewanella putrefaciens (strain CN-32 / ATCC BAA-453): moaC, Cyclic pyranopterin monophosphate synthase (A4Y2D9; by sequence model)
- Shewanella sediminis (strain HAW-EB3): moaC, Cyclic pyranopterin monophosphate synthase (A8G1M9; by sequence model)
- Shewanella sp. (strain ANA-3): moaC, Cyclic pyranopterin monophosphate synthase (A0KRU9; by sequence model)
- Shewanella sp. (strain MR-4): moaC, Cyclic pyranopterin monophosphate synthase (Q0HNL3; by sequence model)
- Shewanella sp. (strain MR-7): moaC, Cyclic pyranopterin monophosphate synthase (Q0HQ78; by sequence model)
- Shewanella sp. (strain W3-18-1): moaC, Cyclic pyranopterin monophosphate synthase (A1REK0; by sequence model)
- Shewanella woodyi (strain ATCC 51908 / MS32): moaC, Cyclic pyranopterin monophosphate synthase (B1KP09; by sequence model)
- Shigella boydii serotype 18 (strain CDC 3083-94 / BS512): moaC, Cyclic pyranopterin monophosphate synthase (B2TVE7; by sequence model)
- Shigella boydii serotype 4 (strain Sb227): moaC, Cyclic pyranopterin monophosphate synthase (Q324A9; by sequence model)
- Shigella dysenteriae serotype 1 (strain Sd197): moaC, Cyclic pyranopterin monophosphate synthase (Q32I52; by sequence model)
- Shigella flexneri: moaC, Cyclic pyranopterin monophosphate synthase (P0A741; by sequence model)
- Shigella flexneri serotype 5b (strain 8401): moaC, Cyclic pyranopterin monophosphate synthase (Q0T6H7; by sequence model)
- Shigella sonnei (strain Ss046): moaC, Cyclic pyranopterin monophosphate synthase (Q3Z401; by sequence model)
- Shouchella clausii (strain KSM-K16) (Alkalihalobacillus clausii): moaC, Cyclic pyranopterin monophosphate synthase (Q5WJM5; by sequence model)
- Sinorhizobium fredii (strain NBRC 101917 / NGR234): moaC, Cyclic pyranopterin monophosphate synthase (C3MCF1; by sequence model)
- Sinorhizobium medicae (strain WSM419) (Ensifer medicae): moaC, Cyclic pyranopterin monophosphate synthase (A6U9C6; by sequence model)
- Sodalis glossinidius (strain morsitans): moaC, Cyclic pyranopterin monophosphate synthase (Q2NUJ1; by sequence model)
- Solidesulfovibrio magneticus (strain ATCC 700980 / DSM 13731 / RS-1) (Desulfovibrio magneticus): moaC, Cyclic pyranopterin monophosphate synthase (C4XRE5; by sequence model)
- Staphylococcus aureus (strain COL): moaC, Cyclic pyranopterin monophosphate synthase (Q5HDT3; by sequence model)
- Staphylococcus aureus (strain JH1): moaC, Cyclic pyranopterin monophosphate synthase (A6U3Z8; by sequence model)
- Staphylococcus aureus (strain JH9): moaC, Cyclic pyranopterin monophosphate synthase (A5IV56; by sequence model)
- Staphylococcus aureus (strain MRSA252): moaC, Cyclic pyranopterin monophosphate synthase (Q6GEG0; by sequence model)
- Staphylococcus aureus (strain MSSA476): moaC, Cyclic pyranopterin monophosphate synthase (Q6G748; by sequence model)
- Staphylococcus aureus (strain MW2): moaC, Cyclic pyranopterin monophosphate synthase (Q8NVA0; by sequence model)
- Staphylococcus aureus (strain Mu3 / ATCC 700698): moaC, Cyclic pyranopterin monophosphate synthase (A7X5J9; by sequence model)
- Staphylococcus aureus (strain Mu50 / ATCC 700699): moaC, Cyclic pyranopterin monophosphate synthase (P65394; by sequence model)
- Staphylococcus aureus (strain N315): moaC, Cyclic pyranopterin monophosphate synthase (P65395; by sequence model)
- Staphylococcus aureus (strain Newman): moaC, Cyclic pyranopterin monophosphate synthase (A6QJB4; by sequence model)
- Staphylococcus aureus (strain USA300 / TCH1516): moaC, Cyclic pyranopterin monophosphate synthase (A8Z372; by sequence model)
- Staphylococcus aureus (strain USA300): moaC, Cyclic pyranopterin monophosphate synthase (Q2FEL8; by sequence model)
- Staphylococcus aureus (strain bovine RF122 / ET3-1): moaC, Cyclic pyranopterin monophosphate synthase (Q2YYS2; by sequence model)
- Staphylococcus carnosus (strain TM300): moaC, Cyclic pyranopterin monophosphate synthase (Q9ZIN2; by sequence model)
- Staphylococcus epidermidis (strain ATCC 12228 / FDA PCI 1200): moaC, Cyclic pyranopterin monophosphate synthase (Q8CNE0; by sequence model)
- Staphylococcus epidermidis (strain ATCC 35984 / DSM 28319 / BCRC 17069 / CCUG 31568 / BM 3577 / RP62A): moaC, Cyclic pyranopterin monophosphate synthase (Q5HLX5; by sequence model)
- Staphylococcus haemolyticus (strain JCSC1435): moaC, Cyclic pyranopterin monophosphate synthase (Q4L8D8; by sequence model)
- Staphylococcus saprophyticus subsp. saprophyticus (strain ATCC 15305 / DSM 20229 / NCIMB 8711 / NCTC 7292 / S-41): moaC, Cyclic pyranopterin monophosphate synthase (Q49ZJ2; by sequence model)
- Streptomyces avermitilis (strain ATCC 31267 / DSM 46492 / JCM 5070 / NBRC 14893 / NCIMB 12804 / NRRL 8165 / MA-4680): moaC, Cyclic pyranopterin monophosphate synthase (Q82H75; by sequence model)
- Streptomyces coelicolor (strain ATCC BAA-471 / A3(2) / M145): moaC, Cyclic pyranopterin monophosphate synthase (Q9RKA8; by sequence model)
- Streptomyces griseus subsp. griseus (strain JCM 4626 / CBS 651.72 / NBRC 13350 / KCC S-0626 / ISP 5235): moaC, Cyclic pyranopterin monophosphate synthase (B1VTN7; by sequence model)
- Stutzerimonas stutzeri (strain A1501) (Pseudomonas stutzeri): moaC, Cyclic pyranopterin monophosphate synthase (A4VIR7; by sequence model)
- Sulfolobus acidocaldarius (strain ATCC 33909 / DSM 639 / JCM 8929 / NBRC 15157 / NCIMB 11770): moaC, Probable cyclic pyranopterin monophosphate synthase (Q4JAB2; by sequence model)
- Sulfurimonas denitrificans (strain ATCC 33889 / DSM 1251) (Thiomicrospira denitrificans (strain ATCC 33889 / DSM 1251)): moaC, Cyclic pyranopterin monophosphate synthase (Q30NY7; by sequence model)
- Sulfurisphaera tokodaii (strain DSM 16993 / JCM 10545 / NBRC 100140 / 7) (Sulfolobus tokodaii): moaC, Probable cyclic pyranopterin monophosphate synthase (Q975D5; by sequence model)
- Sulfurovum sp. (strain NBC37-1): moaC, Cyclic pyranopterin monophosphate synthase (A6Q6C1; by sequence model)
- Synechococcus elongatus (strain ATCC 33912 / PCC 7942 / FACHB-805) (Anacystis nidulans R2): moaCB, Molybdenum cofactor biosynthesis bifunctional protein (Q56208; by similarity)
- Synechococcus sp. (strain CC9902): moaC, Cyclic pyranopterin monophosphate synthase (Q3AVP2; by sequence model)
- Synechocystis sp. (strain ATCC 27184 / PCC 6803 / Kazusa): moaC/mobA, Molybdenum cofactor biosynthesis bifunctional protein (Q55370; by similarity)
- Syntrophobacter fumaroxidans (strain DSM 10017 / MPOB): moaC, Cyclic pyranopterin monophosphate synthase (A0LLI8; by sequence model)
- Syntrophomonas wolfei subsp. wolfei (strain DSM 2245B / Goettingen): moaC, Cyclic pyranopterin monophosphate synthase (Q0AVU7; by sequence model)
- Thermoanaerobacter pseudethanolicus (strain ATCC 33223 / 39E) (Clostridium thermohydrosulfuricum): moaC, Cyclic pyranopterin monophosphate synthase (B0K8Q5; by sequence model)
- Thermoanaerobacter sp. (strain X514): moaC, Cyclic pyranopterin monophosphate synthase (B0K0F7; by sequence model)
- Thermococcus kodakarensis (strain ATCC BAA-918 / JCM 12380 / KOD1) (Pyrococcus kodakaraensis (strain KOD1)): moaC, Probable cyclic pyranopterin monophosphate synthase (Q5JCX1; by sequence model)
- Thermococcus onnurineus (strain NA1): moaC, Probable cyclic pyranopterin monophosphate synthase (B6YVC3; by sequence model)
- Thermomicrobium roseum (strain ATCC 27502 / DSM 5159 / P-2): moaC, Cyclic pyranopterin monophosphate synthase (B9L0K8; by sequence model)
- Thermoplasma acidophilum (strain ATCC 25905 / DSM 1728 / JCM 9062 / NBRC 15155 / AMRC-C165): moaC, Probable cyclic pyranopterin monophosphate synthase (Q9HKV1; by sequence model)
- Thermoplasma volcanium (strain ATCC 51530 / DSM 4299 / JCM 9571 / NBRC 15438 / GSS1): moaC, Probable cyclic pyranopterin monophosphate synthase (Q977Y1; by sequence model)
- Thioalkalivibrio sulfidiphilus (strain HL-EbGR7): moaC, Cyclic pyranopterin monophosphate synthase (B8GPA2; by sequence model)
- Thiobacillus denitrificans (strain ATCC 25259 / T1): moaC, Cyclic pyranopterin monophosphate synthase (Q3SL94; by sequence model)
- Trichlorobacter lovleyi (strain ATCC BAA-1151 / DSM 17278 / SZ) (Geobacter lovleyi): moaC, Cyclic pyranopterin monophosphate synthase (B3E5I0; by sequence model)
- Trichodesmium erythraeum (strain IMS101): moaC, Cyclic pyranopterin monophosphate synthase (Q111C2; by sequence model)
- Trichormus variabilis (strain ATCC 29413 / PCC 7937) (Anabaena variabilis): moaC, Cyclic pyranopterin monophosphate synthase (Q3M7N0; by sequence model)
- Variovorax paradoxus (strain S110): moaC, Cyclic pyranopterin monophosphate synthase (C5CRA3; by sequence model)
- Vibrio atlanticus (strain LGP32) (Vibrio splendidus (strain Mel32)): moaC, Cyclic pyranopterin monophosphate synthase (B7VLU6; by sequence model)
- Vibrio campbellii (strain ATCC BAA-1116): moaC, Cyclic pyranopterin monophosphate synthase (A7MVD3; by sequence model)
- Vibrio cholerae serotype O1 (strain ATCC 39315 / El Tor Inaba N16961): moaC, Cyclic pyranopterin monophosphate synthase (Q9KT79; by sequence model)
- Vibrio cholerae serotype O1 (strain ATCC 39541 / Classical Ogawa 395 / O395): moaC, Cyclic pyranopterin monophosphate synthase (A5F2Q7; by sequence model)
- Vibrio cholerae serotype O1 (strain M66-2): moaC, Cyclic pyranopterin monophosphate synthase (C3LTS3; by sequence model)
- Vibrio parahaemolyticus serotype O3:K6 (strain RIMD 2210633): moaC, Cyclic pyranopterin monophosphate synthase (Q87MY2; by sequence model)
- Vibrio vulnificus (strain CMCP6): moaC, Cyclic pyranopterin monophosphate synthase (Q8D896; by sequence model)
- Vibrio vulnificus (strain YJ016): moaC, Cyclic pyranopterin monophosphate synthase (Q7MM73; by sequence model)
- Xanthobacter versatilis: moaC, Cyclic pyranopterin monophosphate synthase (A7INK0; by sequence model)
- Xanthomonas campestris pv. campestris (strain 8004): moaC, Cyclic pyranopterin monophosphate synthase (Q4URN2; by sequence model)
- Xanthomonas campestris pv. campestris (strain ATCC 33913 / DSM 3586 / NCPPB 528 / LMG 568 / P 25): moaC, Cyclic pyranopterin monophosphate synthase (Q8PBW9; by sequence model)
- Xanthomonas campestris pv. campestris (strain B100): moaC, Cyclic pyranopterin monophosphate synthase (B0RTD8; by sequence model)
- Xanthomonas citri pv. citri (strain 306): moaC, Cyclic pyranopterin monophosphate synthase (Q8PNH0; by sequence model)
- Xanthomonas euvesicatoria pv. vesicatoria (strain 85-10) (Xanthomonas campestris pv. vesicatoria): moaC, Cyclic pyranopterin monophosphate synthase (Q3BWM5; by sequence model)
- Xanthomonas oryzae pv. oryzae (strain MAFF 311018): moaC, Cyclic pyranopterin monophosphate synthase (Q2P6W1; by sequence model)
- Xanthomonas oryzae pv. oryzae (strain PXO99A): moaC, Cyclic pyranopterin monophosphate synthase (B2SLT7; by sequence model)
- Yersinia enterocolitica serotype O:8 / biotype 1B (strain NCTC 13174 / 8081): moaC, Cyclic pyranopterin monophosphate synthase (A1JSH7; by sequence model)
- Yersinia pestis: moaC, Cyclic pyranopterin monophosphate synthase (Q8ZGW4; by sequence model)
- Yersinia pestis (strain Pestoides F): moaC, Cyclic pyranopterin monophosphate synthase (A4TNP7; by sequence model)
- Yersinia pestis bv. Antiqua (strain Angola): moaC, Cyclic pyranopterin monophosphate synthase (A9R3D8; by sequence model)
- Yersinia pestis bv. Antiqua (strain Antiqua): moaC, Cyclic pyranopterin monophosphate synthase (Q1C938; by sequence model)
- Yersinia pestis bv. Antiqua (strain Nepal516): moaC, Cyclic pyranopterin monophosphate synthase (Q1CFR2; by sequence model)
- Yersinia pseudotuberculosis serotype I (strain IP32953): moaC, Cyclic pyranopterin monophosphate synthase (Q66D58; by sequence model)
- Yersinia pseudotuberculosis serotype IB (strain PB1/+): moaC, Cyclic pyranopterin monophosphate synthase (B2K8U0; by sequence model)
- Yersinia pseudotuberculosis serotype O:1b (strain IP 31758): moaC, Cyclic pyranopterin monophosphate synthase (A7FKM0; by sequence model)
- Yersinia pseudotuberculosis serotype O:3 (strain YPIII): moaC, Cyclic pyranopterin monophosphate synthase (B1JSR4; by sequence model)

Literature: PMID:14761975, PMID:25941396, PMID:7836363, PMID:25697423, PMID:9692897, PMID:23627491
